Ganglioside GalNAcGal(Fuc)-GA1(d18:0)

SwissLipids class SLM:000758366.
Synonyms: N-acetyl-beta-D-galactosaminyl-(1->3)-alpha-D-galactosyl-(1->3)-[alpha-L-fucosyl-(1->2)]-beta-D-galactosyl-(1->3)-N-acetyl-beta-D-galactosaminyl-(1->4)-beta-D-galactosyl-(1->4)-beta-D-glucosyl-(1<->1')-ceramide(d18:0)
Parent class: N-acetyl-beta-D-galactosaminyl-(1->3)-alpha-D-galactosyl-(1->3)-[alpha-L-fucosyl-(1->2)]-beta-D-galactosyl-(1->3)-N-acetyl-beta-D-galactosaminyl-(1->4)-beta-D-galactosyl-(1->4)-beta-D-glucosyl-(11')-ceramide
Formula: C65H114N3O37R
SMILES: O[C@H]1[C@H](O[C@@H](O[C@@H]2[C@H]([C@H](O[C@@H]3[C@H](O)[C@H]([C@H](O[C@@H]4[C@H](O[C@@H](OC[C@@H]([C@@H](CCCCCCCCCCCCCCC)O)NC(=O)*)[C@@H]([C@H]4O)O)CO)O[C@@H]3CO)O)O[C@H](CO)[C@@H]2O)NC(C)=O)[C@@H]([C@H]1O[C@H]5O[C@@H]([C@@H]([C@@H]([C@H]5O)O[C@H]6[C@@H]([C@H]([C@@H](O)[C@H](O6)CO)O)NC(C)=O)O)CO)O[C@@H]7O[C@H]([C@H]([C@H]([C@@H]7O)O)O)C)CO
ChEBI: CHEBI:142149
Lipid structures in the class: 85